Gfap (MGI:MGI:95697)
Organism: Mus musculus
Type: Gene Ontology causal activity model

Annotated activities:
- Gfap has integrin binding [GO_REF:0000008]
- Gfap acts causally upstream of or within negative regulation of neuron projection development [PMID 11487638]
- Gfap acts causally upstream of or within neuron projection regeneration (occurs in sciatic nerve; occurs in neuron) [PMID 16988027]
- Gfap acts causally upstream of or within intermediate filament organization (occurs in astrocyte; occurs in cerebral cortex) [PMID 11487638]
- Gfap acts causally upstream of or within intermediate filament organization (occurs in optic nerve; occurs in astrocyte) [PMID 8692820]
- Gfap acts causally upstream of or within positive regulation of Schwann cell proliferation [PMID 16988027]
- Gfap acts causally upstream of or within intermediate filament-based process [PMID 12177195]
- Gfap acts causally upstream of or within regulation of neurotransmitter uptake [PMID 15135219]
- Gfap acts causally upstream of or within extracellular matrix organization (occurs in cerebral cortex) [PMID 11487638]
- Gfap acts causally upstream of or within Bergmann glial cell differentiation (occurs in cerebellum; results in acquisition of features of Bergmann glial cell) [PMID 10816608]
- Gfap acts causally upstream of or within long-term synaptic potentiation [PMID 8692820]
- Gfap acts causally upstream of or within astrocyte development (occurs in cerebral cortex; results in development of astrocyte) [PMID 11487638]
- Gfap has protein binding; input Myo5a [PMID 12403814]
- Gfap has structural constituent of cytoskeleton [PMID 12177195]
Other statements:
- CNS neuron (sensu Vertebrata)
- Gfap (located in astrocyte end-foot) [PMID 21212183]
- Gfap (located in astrocyte projection) [PMID 12368262]
- Gfap (located in cell body (part of astrocyte)) [PMID 8793730]
- Gfap (located in cell body) [PMID 24035762]
- Gfap (located in cell projection (part of astrocyte)) [PMID 10989258]
- Gfap (located in cell projection (part of neural stem cell)) [PMID 27166167]
- Gfap (located in cell projection (part of neuroblast (sensu Vertebrata))) [PMID 27166167]
- Gfap (located in cytoplasm (part of astrocyte)) [PMID 12074840]
- Gfap (located in cytoplasm (part of brain)) [PMID 11834298]
- Gfap (located in cytoplasm (part of neuron; part of brain)) [PMID 11064363]
- Gfap (located in cytoplasm) [PMID 15965470]
- Gfap (located in cytoskeleton) [PMID 29350434]
- Gfap (located in glial cell projection) [PMID 20531390]
- Gfap (located in intermediate filament (part of astrocyte)) [PMID 9364068]
- Gfap (located in intermediate filament (part of spinal cord; part of astrocyte)) [PMID 11487638]
- Gfap (located in intermediate filament) [PMID 12533615]
- Gfap (located in membrane (part of brain)) [PMID 11283023]